# phosphoenolpyruvate:3-phosphoshikimate 5-O-(1-carboxyvinyl)-transferase
KEGG reaction R03460

Equation:
Phosphoenolpyruvate + Shikimate 3-phosphate <=> Orthophosphate + 5-O-(1-Carboxyvinyl)-3-phosphoshikimate

Compounds:
Orthophosphate (C00009, H3PO4)
Phosphoenolpyruvate (C00074, C3H5O6P)
5-O-(1-Carboxyvinyl)-3-phosphoshikimate (C01269, C10H13O10P)
Shikimate 3-phosphate (C03175, C7H11O8P)

Substrate-product pairs:
5-O-(1-Carboxyvinyl)-3-phosphoshikimate / Shikimate 3-phosphate (RC00350)

Pathways:
Phenylalanine, tyrosine and tryptophan biosynthesis (map00400)
Metabolic pathways (map01100)
Biosynthesis of secondary metabolites (map01110)
Biosynthesis of amino acids (map01230)

Modules:
Shikimate pathway, phosphoenolpyruvate + erythrose-4P => chorismate (M00022)

Enzymes:
3-phosphoshikimate 1-carboxyvinyltransferase (EC 2.5.1.19)

Orthologs:
3-phosphoshikimate 1-carboxyvinyltransferase (aroA, K00800): Arabidopsis AT1G48860, AT2G45300; E. coli aroA
pentafunctional AROM polypeptide (ARO1, K13830): budding yeast ARO1
cyclohexadieny/prephenate dehydrogenase / 3-phosphoshikimate 1-carboxyvinyltransferase (K24018)

Cross-references:
RHEA: 21259
